CTP biosynthesis via de novo pathway in Neurospora crassa (strain ATCC 24698 / 74-OR23-1A / CBS 708.71 / DSM 1257 / FGSC 987)

Class: Pyrimidine metabolism

Sub-pathway: CTP from UDP
Step 2 of 2: CTP synthase, gene pyr-7, UniProt Q7RZV2, EC 6.3.4.2
  UTP + L-glutamine + ATP + H2O = CTP + L-glutamate + ADP + phosphate + 2 H(+) [RHEA:26426]
